Left side:
- a 3'-end 2'-phospho-ribonucleotide-RNA: GENERIC:17353; reactive part 3'-terminal ribonucleotide 2'-phosphate residue (CHEBI:173113)
- H2O [water]: CHEBI:15377; formula H2O, charge 0; SMILES O
Right side:
- a 3'-end ribonucleotide-RNA: GENERIC:17428; reactive part a 3'-terminal ribonucleotide residue (CHEBI:74896)
- phosphate [hydrogenphosphate]: CHEBI:43474; formula HO4P, charge -2; SMILES O=P([O-])([O-])O
Reaction SMILES (left to right): *[C@@H]1O[C@H](COP(*)(=O)[O-])[C@@H](O)[C@H]1OP(=O)([O-])[O-].[H]O[H]>>*[C@@H]1O[C@H](COP(*)(=O)[O-])[C@@H](O)[C@H]1O.O=P([O-])([O-])O
Status: approved, chemically balanced.

Enzymes curated in Swiss-Prot (7 proteins, 5 organisms):
- Homo sapiens (Human): ANGEL2, RNA 2',3'-cyclic phosphatase ANGEL2 (Q5VTE6; physiological direction left-to-right; experimental; PMID:32732418, PMID:36180430); ANGEL1, RNA 2',3'-cyclic phosphatase ANGEL1 (Q9UNK9; physiological direction left-to-right; experimental; PMID:32732418)
- Mus musculus (Mouse): Angel2, RNA 2',3'-cyclic phosphatase ANGEL2 (Q8K1C0; physiological direction left-to-right; experimental; PMID:36180430); Angel1, RNA 2',3'-cyclic phosphatase ANGEL1 (Q8VCU0; physiological direction left-to-right; by similarity)
- Bos taurus (Bovine): ANGEL2, RNA 2',3'-cyclic phosphatase ANGEL2 (A6H7I3; physiological direction left-to-right; by similarity)
- Danio rerio (Zebrafish) (Brachydanio rerio): angel2, RNA 2',3'-cyclic phosphatase angel2 (Q5RGT6; physiological direction left-to-right; by similarity)
- Rattus norvegicus (Rat): Angel1, RNA 2',3'-cyclic phosphatase ANGEL1 (B2RYM0; physiological direction left-to-right; by similarity)

Literature: PMID:32732418, PMID:36180430

These participants make up RHEA:85191: a 3'-end 2'-phospho-ribonucleotide-RNA + H2O = a 3'-end ribonucleotide-RNA + phosphate
Gene Ontology function: GO:0160273 RNA 2'-phosphatase activity
